# 3-dehydro-4-phosphotetronate decarboxylase
KEGG ortholog K22130
Symbol: otnC
EC: 4.1.1.104

## Reactions catalysed
  3-Dehydro-4-phospho-L-erythronate <=> Glycerone phosphate + CO2 (R11716)
  3-Dehydro-4-phospho-D-erythronate <=> Glycerone phosphate + CO2 (R11717)

## Functional classification
  KEGG Orthology (KO) > Not Included in Pathway or Brite > Unclassified: metabolism > Enzymes with EC numbers
  Enzymes > 4. Lyases > 4.1  Carbon-carbon lyases > 4.1.1  Carboxy-lyases > 4.1.1.104  3-dehydro-4-phosphotetronate decarboxylase

## Genes in model organisms
  Escherichia coli K-12 MG1655: ygbL

## Cross-references
  COG: COG0235

## References
  Zhang X et al. Assignment of function to a domain of unknown function: DUF1537 is a new kinase family in catabolic pathways for acid sugars. Proc Natl Acad Sci U S A 113:E4161-9 (2016) PMID:27402745
